RHEA:71395: (5Z,8Z,11Z,14Z)-eicosatetraenoate(out) = (5Z,8Z,11Z,14Z)-eicosatetraenoate(in)

Left side:
- (5Z,8Z,11Z,14Z)-eicosatetraenoate [arachidonate] (outside): CHEBI:32395; formula C20H31O2, charge -1; SMILES CCCCC/C=C\C/C=C\C/C=C\C/C=C\CCCC(=O)[O-]
Right side:
- (5Z,8Z,11Z,14Z)-eicosatetraenoate [arachidonate] (inside): CHEBI:32395; formula C20H31O2, charge -1; SMILES CCCCC/C=C\C/C=C\C/C=C\C/C=C\CCCC(=O)[O-]
Reaction SMILES (left to right): CCCCC/C=C\C/C=C\C/C=C\C/C=C\CCCC(=O)[O-]>>CCCCC/C=C\C/C=C\C/C=C\C/C=C\CCCC(=O)[O-]
Status: approved, transport across a membrane, chemically balanced.
Gene Ontology function: GO:0005324 long-chain fatty acid transmembrane transporter activity
Cross-references: Reactome R-HSA-428990.5
Specific form of: a long-chain fatty acid(out) = a long-chain fatty acid(in) (RHEA:39283)

Enzymes curated in Swiss-Prot (13 proteins, 5 organisms):
- Homo sapiens (Human): CD36, Platelet glycoprotein 4 (P16671; by similarity); SLC27A1, Long-chain fatty acid transport protein 1 (Q6PCB7; by similarity); SLCO3A1, Solute carrier organic anion transporter family member 3A1 (Q9UIG8; physiological direction left-to-right; experimental; PMID:16971491)
- Mus musculus (Mouse): Cd36, Platelet glycoprotein 4 (Q08857; curator inference; PMID:32958780); Slc27a1, Long-chain fatty acid transport protein 1 (Q60714; experimental; PMID:7954810); Slco3a1, Solute carrier organic anion transporter family member 3A1 (Q8R3L5; physiological direction left-to-right; by similarity)
- Bos taurus (Bovine): CD36, Platelet glycoprotein 4 (P26201; by similarity); SLC27A1, Long-chain fatty acid transport protein 1 (Q3ZKN0; by similarity); SLCO3A1, Solute carrier organic anion transporter family member 3A1 (Q8HYW2; physiological direction left-to-right; by similarity)
- Mesocricetus auratus (Golden hamster): CD36, Platelet glycoprotein 4 (P70110; by similarity)
- Rattus norvegicus (Rat): Slc27a1, Long-chain fatty acid transport protein 1 (P97849; by similarity); Cd36, Platelet glycoprotein 4 (Q07969; by similarity); Slco3a1, Solute carrier organic anion transporter family member 3A1 (Q99N02; physiological direction left-to-right; by similarity)

Literature: PMID:16971491, PMID:7954810
